Palb2 (MGI:MGI:3040695)
Organism: Mus musculus
Type: Gene Ontology causal activity model

Annotated activities:
- Palb2 acts causally upstream of or within somitogenesis [mutant phenotype: PMID 20484223]
- Palb2 acts causally upstream of or within post-anal tail morphogenesis [mutant phenotype: PMID 20484223]
- Palb2 acts causally upstream of or within inner cell mass cell proliferation (occurs in inner cell mass) [mutant phenotype: PMID 20484223]
- Palb2 acts causally upstream of or within multicellular organism growth [mutant phenotype: PMID 23657012]
- Palb2 acts causally upstream of or within negative regulation of apoptotic process [mutant phenotype: PMID 21404276]
- Palb2 acts causally upstream of or within mesoderm development (results in development of embryo) [mutant phenotype: PMID 20484223]
- Palb2 acts causally upstream of or within embryonic organ development [mutant phenotype: PMID 23657012]
- Palb2 acts causally upstream of or within animal organ morphogenesis [mutant phenotype: PMID 20484223]
- Palb2 acts causally upstream of or within in utero embryonic development [mutant phenotype: PMID 23657012]